Caption: Ubiquitin-ligase based receptors. (A) Under subthreshold auxin concentrations, auxin-responsive genes are repressed by Aux/IAA proteins heterodimerizing with ARF transcription factors. Upon an auxin stimulus, the TIR1 F-box protein subunit of the SCFTIR1 ubiquitin-ligase binds auxin, enabling the recruitment of Aux/IAA proteins to the SCF complex for ubiquitination. Subsequent Aux/IAA degradation by the 26S proteasome derepresses the ARF transcription factors. (B) JAZ proteins negatively regulate jasmonate response by repressing MYC2 transcriptional activity. Upon binding jasmonate, the SCFCOI1 ubiquitin-ligase targets JAZ proteins for ubiquitin-mediated proteolysis, derepressing MYC2. (C) DELLA proteins repress GA response by negatively regulating PIF3, PIF4, and presumably other transcription factors that control the expression of GA-inducible genes. DELLA proteins also promote the expression of several GA-repressible genes, several of which encode GA biosynthetic enzymes and components of the response pathway including the GID1 receptors. Upon binding GA, the GID1 receptor interacts with DELLA. The GID1-GA-DELLA complex is then recognized by the SCFGID2 ubiquitin-ligase, which targets DELLA for ubiquitin-mediated degradation. The red arrows in A–C indicate the effects of the respective hormone on the Aux/IAA, JAZ, and DELLA repressors.
Paper: Plant hormone receptors: new perceptions. Angela K. Spartz, et al. Genes Dev. 2008 Aug 15;22(16):2139-2148. PMC2735353, F1
Pathway figure: Ubiquitin-ligase based receptors
